# NTRK2
Organism: Homo sapiens
Identifier: Q16620
Protein name: BDNF/NT-3 growth factors receptor

Regulation collected from pathway and interaction resources:
- BDNF (Neurotrophic factor BDNF precursor form) activates NTRK2 [AlzPathway, BioGRID, CA1, CellCall, CellChatDB, CellPhoneDB, CellTalkDB, Cui2007, DIP, DLRP, EMBRACE, Fantom5, HINT, HPMR, HPRD, KEGG, Lit-BM-17, REACH, Ramilowski2015, SIGNOR, STRING, SignaLink3, Sparser, UniProt, Wang, connectomeDB2020, iTALK; PMID 9775403, 76445409312147, 21651720, 9312147, 1645620, 9648856, 27908981, 7644540, 11855816, 931, 21849472, 26740873, 26899129, 28679669, 33606976, 7679912, 23331499]
- NTF4 (Neurotrophin-4) activates NTRK2 [AlzPathway, CellCall, CellChatDB, CellPhoneDB, CellTalkDB, Cui2007, DLRP, EMBRACE, Fantom5, HINT, HPMR, HPRD, KEGG, Lit-BM-17, Ramilowski2015, SIGNOR, STRING, UniProt, Wang, connectomeDB2020, iTALK; PMID 9775403, 767991211855816, 27908981, 7679912, 11855816, 11738045, 29997244, 119, 25241761]
- NTRK2 (BDNF/NT-3 growth factors receptor) activates NTRK2 [HINT, HPRD, HPRD-phos, PhosphoSite, SIGNOR, iPTMnet, phosphoELM; PMID 22269274, 10533983, 7982951, 8106527, 9582017, 34394001]
- NGFR (Tumor necrosis factor receptor superfamily member 16) activates (majority of sources) or inhibits NTRK2 [CellChatDB-cofactors, HPRD, NCI-PID, Wang; PMID 9927421, 10207144, 1375038]
- PTPN1 (Tyrosine-protein phosphatase non-receptor type 1) inhibits NTRK2 [BioGRID, HPRD, InnateDB, SIGNOR; PMID 25288805, 12237455, 26214522]
- SQSTM1 (Sequestosome-1) activates NTRK2 [HPRD, SignaLink3; PMID 12471037, 18457658, 23331499]
- FYN (Tyrosine-protein kinase Fyn) acts on NTRK2 [HPRD, PhosphoPoint, Reactome, SPIKE; PMID 9648856, 16713569]
- NTF3 (Neurotrophin-3) activates NTRK2 [CellCall, CellChatDB, CellPhoneDB, CellTalkDB, DLRP, EMBRACE, Fantom5, HPRD, KEGG, Ramilowski2015, STRING, Wang, connectomeDB2020, iTALK; PMID 8621424, 27908981]
- PTPN11 (Tyrosine-protein phosphatase non-receptor type 11) inhibits NTRK2 [HPRD, SIGNOR; PMID 10386953, 28947394]
- CDK5 (Cyclin-dependent kinase 5) acts on NTRK2 [Kinexus; PMID 17341134]
- NEUROD1 (Neurogenic differentiation factor 1) activates NTRK2 [SPIKE; PMID 16251211]
- NTN4 (Netrin-4) acts on NTRK2 [CellChatDB, CellPhoneDB; PMID 34531526]
- PTPRS (Receptor-type tyrosine-protein phosphatase S) acts on NTRK2 [DEPOD; PMID 17967490]
- Signalling regulators without a cited paper, each activates NTRK2: NGF [Wang]; NT5E [KEGG]
- CREB1 (Cyclic AMP-responsive element-binding protein 1) induces transcription of NTRK2 [ExTRI, NTNU.Curated; PMID 15234351, 17553693]
- RORA (Nuclear receptor ROR-alpha) induces transcription of NTRK2 [ExTRI, SIGNOR; PMID 23697635, 28608249]
- ANKRD11 (Ankyrin repeat domain-containing protein 11) induces transcription of NTRK2 [SIGNOR; PMID 29274743]
- ASH1L (Histone-lysine N-methyltransferase ASH1L) induces transcription of NTRK2 [SIGNOR; PMID 35210569]
- FOXP3 (Forkhead box protein P3) regulates transcription of NTRK2 [HTRIdb; PMID 20554955]
- HIF1A (Hypoxia-inducible factor 1-alpha) induces transcription of NTRK2 [Pavlidis2021; PMID 17374610]
- RUNX3 (Runt-related transcription factor 3) represses transcription of NTRK2 [ExTRI, GEREDB, NTNU.Curated; PMID 17584746]
- hsa-miR-204-5p targets the mRNA of NTRK2 [miRTarBase; PMID 22892391, 24321270]
- hsa-miR-140-3p targets the mRNA of NTRK2 [miRTarBase; PMID 32653032]
- hsa-miR-200c targets the mRNA of NTRK2 [miRTarBase; PMID 21501518]
- Small molecules without a cited paper, each acts on NTRK2: 11626560, 135565923, 216239, 25141092, 31703, 46188928 [CancerDrugsDB]
- Phosphorylation at Ser479 by CDK5 [KEA; PMID 17341134]
- Phosphorylation at Tyr516 by NTRK2 [HPRD, KEA, PhosphoSite, REACH, SIGNOR; PMID 10533983, 26839918]
- Phosphorylation at Tyr532 by NTRK2 [HPRD, KEA, PhosphoSite; PMID 10533983]
- Phosphorylation at Tyr702 by NTRK2 [HPRD, KEA, SIGNOR; PMID 10533983]
- Dephosphorylation at Tyr706 by PTPN1 [SIGNOR; PMID 26214522]
- Phosphorylation at Tyr706 by NTRK2 [BEL-Large-Corpus, HPRD, KEA, SIGNOR; PMID 10533983, 7982951, 8106527, 9582017]; PTPN1 [SIGNOR; PMID 26214522]
- Dephosphorylation at Tyr707 by PTPN1 [SIGNOR; PMID 26214522]
- Phosphorylation at Tyr707 by NTRK2 [HPRD, KEA, SIGNOR; PMID 10533983]; PTPN1 [SIGNOR; PMID 26214522]
- Phosphorylation at Tyr718 by NTRK2 [HPRD, KEA, PhosphoSite; PMID 10533983]
- Phosphorylation at Tyr722 by NTRK2 [HPRD, KEA, PhosphoSite; PMID 10533983]
- Phosphorylation at Tyr723 by NTRK2 [HPRD, KEA, PhosphoSite; PMID 10533983]
- Phosphorylation at Tyr817 by NTRK2 [HPRD, KEA, SIGNOR; PMID 10533983]
- Phosphorylation at Tyr833 by NTRK2 [HPRD, KEA; PMID 10533983]
- Binding partners, no direction known: EGFR [HINT, IntAct, Lit-BM-17; PMID 24658140, 25402006, 31980649, 35512704]; GRB2 [KEGG, Wang]

Intercellular roles and location: cell surface, extracellular, intracellular, plasma membrane, plasma membrane transmembrane, receptor, transmembrane
NetPath pathways: Brain-derived neurotrophic factor (BDNF)
SignaLink pathways: Receptor tyrosine kinase